Organism: Homo sapiens
Source: DisGeNet, disease

Members (6):
CAT, LAMC1, MMP2, MMP9, SOD1, SOD2

Category: Aortic Diseases